Organism: Homo sapiens
Source: CORUM
Cell line: COS-7 cells; HEK293A cells
Purification: bioluminescence resonance energy transfer; immunostaining
Reference: PMID 35256936

Subunits (2):
- RAMP2 (receptor activity modifying protein 2): Receptor activity-modifying protein 2
- GLP1R (glucagon like peptide 1 receptor): Glucagon-like peptide 1 receptor

Complex: GLP1R-RAMP2 complex
Receptor activity-modulating proteins (RAMPs) are accessory molecules that form complexes with specific G protein-coupled receptors (GPCRs) and modulate their functions. RAMPs modulate both G protein dependent and independent signal transduction among the glucagon receptor family members in a receptor-specific manner (PMID: 35256936).
Functions: G-protein alpha-subunit binding; G protein-coupled receptor signaling pathway; cAMP-mediated signaling; arrestin family protein binding
